Organism: Saccharomyces cerevisiae S288C
Source: Saccharomyces Genome Database

Activated targets (3):
- ICL1 (YER065C), isocitrate lyase 1: chromatin immunoprecipitation-qPCR; quantitative polymerase chain reaction
- PCK1 (YKR097W), phosphoenolpyruvate carboxykinase PCK1: chromatin immunoprecipitation-qPCR; quantitative polymerase chain reaction
- FBP1 (YLR377C), fructose 1,6-bisphosphate 1-phosphatase: chromatin immunoprecipitation-qPCR; quantitative polymerase chain reaction

Regulator: SIP4
Regulator gene: YJL089W, Sip4p
